An enzyme

## Reaction
acetyl-CoA + 5 malonyl-CoA + 2 NADPH + 2 H+ = 2-hydroxy-5-methyl-1-naphthoate + 6 CoA + 5 CO2 + 3 H2O + 2 NADP+

## Reactions in KEGG
Acetyl-CoA + 5 Malonyl-CoA + 2 NADPH + 2 H+ <=> 2-Hydroxy-5-methyl-1-naphthoate + 6 CoA + 5 CO2 + 3 H2O + 2 NADP+ (R11125)

## Substrates
acetyl-CoA; malonyl-CoA; NADPH; H+

## Products
2-hydroxy-5-methyl-1-naphthoate; CoA; CO2; H2O; NADP+

## Pathways
Biosynthesis of enediyne antibiotics (map01059)
Metabolic pathways (map01100)
Biosynthesis of secondary metabolites (map01110)

The enzyme described above: neocarzinostatin naphthoate synthase
EC 2.3.1.237
Class: Transferases > Acyltransferases > Transferring groups other than aminoacyl groups
Systematic name: malonyl-CoA:acetyl-CoA malonyltransferase (2-hydroxy-5-methyl-1-naphthoic acid-forming)
Also called: naphthoic acid synthase; NNS; ncsB (gene name)

## Comment
A multi-domain polyketide synthase involved in the synthesis of neocarzinostatin in the bacterium Streptomyces carzinostaticus.

## Orthologs
neocarzinostatin naphthoate synthase (ncsB, K20422)

## History
EC 2.3.1.237 created 2014

## References
Sthapit B et al. Neocarzinostatin naphthoate synthase: an unique iterative type I PKS from neocarzinostatin producer Streptomyces carzinostaticus. FEBS Lett 566:201-6 (2004) PMID:15147895
